CYSLTR1: pathway-derived functional interactions
Reactome functional interaction network. Organism: Homo sapiens.

CYSLTR1 acts on [catalysis, same complex, shared input] GNA11, GNA14, GNA15, GNAQ, GNB1, GNG2.
CYSLTR1 acts on [catalysis, shared input] ADRA1A, ADRA1B, ADRA1D, AGT, AGTR1, ANXA1, APP, AVP, AVPR1A, AVPR1B, BDKRB1, BDKRB2, CASR, CCK, CCKAR, CCKBR, CCL23, CHRM1, CHRM3, CHRM5, EDN1, EDN2, EDN3, EDNRA, EDNRB, F2, F2R, F2RL1, F2RL2, F2RL3, FFAR1, FFAR2, FFAR3, FFAR4, FPR2, GAST, GCG, GCGR, GHRL, GHSR, GNRH1, GNRH2, GNRHR, GNRHR2, GPR132, GPR143, GPR17, GPR39, GPR4, GPR65, GPR68, GPRC6A, GRM1, GRM5, GRP, GRPR, HCRT, HCRTR1, HCRTR2, HRH1, HTR2A, HTR2B, HTR2C, KISS1, KISS1R, KNG1, LPAR1, LPAR2, LPAR3, LPAR4, LPAR5, LPAR6, LTB4R, LTB4R2, MCHR1, MCHR2, MLN, MLNR, MT-RNR2, NMB, NMBR, NMS, NMU, NMUR1, NMUR2, NPFF, NPFFR1, NPFFR2, NPS, NPSR1, NTS, NTSR1, NTSR2, OPN4, OXT, OXTR, P2RY1, P2RY10, P2RY11, P2RY2, P2RY6, PMCH, PROK1, PROK2, PROKR1, PROKR2, PTAFR, PTGER1, PTGFR, QRFP, QRFPR, SAA1, TAC1, TAC3, TACR1, TACR2, TACR3, TBXA2R, TRH, TRHR, UTS2, UTS2B, UTS2R, XCL1, XCL2, XCR1.
CYSLTR1 acts on and is acted on by [catalysis, shared input] CYSLTR2.
CYSLTR1 is inhibited by (-) [inhibition] GGT1.